NOC3L
Organism: Homo sapiens

Complexes listed under this subunit:
1. Noc2p/Noc3p complex: NOC3L, NOC2L [Compleat; PMID 11371346]